Biosynthetic pathways of glycerophospholipids in rat hippocampus
In-depth quantitative proteomic characterization of organotypic hippocampal slice culture reveals sex-specific differences in biochemical pathways. Simone Nardin Weis, et al. Sci Rep. 2021;11:2560. PMC7844295, F2

Biosynthetic pathways of glycerophospholipids in rat hippocampus. Glycerophospholipids are synthetized in the Kennedy pathway and subsequently remodeled in the Lands cycle, contributing to lipid diversity and the production of intracellular lipid mediators. The differentially expressed proteins revealed by proteomics in organotypic hippocampal slice culture are highlighted in pink (increased abundance in female) and blue (increased abundance in males). For more details, see Supplementary Dataset . Statistical analyses were performed by using Student's t test followed by multiple testing corrections using the Benjamini–Hochberg procedure for false discovery rate (n = 5 biological replicates, each containing 3 slices).

Automatic matches of the figure's words to Homo sapiens gene names (unchecked): PC, LPCAT4, ACE, LPCAT3, AGPAT3, ACSS1, ACSBG1, ACSL6, LPA, PLPP1, ACSF2, AGK, LOX, GPX1, EPHX2, PGD, LTA, CBR1, LTB, CBR3, PGF
